mkn (ZFIN:ZDB-GENE-071205-2)
GO-CAM causal activity model. Organism: Danio rerio.

Annotated activities:
- ZDB-GENE-071205-2 has no recorded molecular function [no data found: GO_REF:0000015]
- ZDB-GENE-071205-2 acts causally upstream of or within axon extension [mutant phenotype: PMID 17699608]
Other statements:
- ZDB-GENE-071205-2 has no recorded location [no data found: GO_REF:0000015]